Relations of Homo sapiens OR6N2 in Comparative Toxicogenomics Database, through Pathway Commons

OR6N2 is affected by benzo[a]pyrene [PMID 27901495]; valproic acid [PMID 29154799].